cellobiose dehydrogenase (acceptor) (EC 1.1.99.18): catalytic mechanism

Fungal cellobiose dehydrogenase (CDH) participates in the rotting of wood by catalysing a key step in the breakdown of cellulose (and lignin), namely the oxidation of cellobiose (a reaction product in cellulose hydrolysis) to cellobiono-1,5-lactone. This is used to provide a carbon source for the micro-organism. CDH is the only known extracellular flavocytochrome, a small and heterogeneous group of redox-active proteins that carry both haem and flavin prosthetic groups. Applications of CDH include degradation of various environmental pollutants. It shows sequence and structural homology with glucose and cholesterol oxidase, two other known enzymes catalysing similar processes, so the mechanism is likely to be the same between the three. FAD is used as a cofactor for the reaction, being reduced by the substrate and subsequently reoxidised by a cytochromal haem group contained in the non-active site containing domain (PDB:1d7b)
Reference protein: Cellobiose dehydrogenase, CDH-1 (Q01738) of Phanerodontia chrysosporium (White-rot fungus) (Sporotrichum pruinosum)
Reaction: dioxygen (CHEBI:15379) + cellobiose (CHEBI:17057) => hydrogen peroxide (CHEBI:16240) + cellobiono-1,5-lactone (CHEBI:17863)

Catalytic residues:
- His707 (His689 in PDB 1kdg chain A, CATH 3.50.50.60): electrostatic stabiliser, proton acceptor, proton donor
- Tyr627 (Tyr609 in PDB 1kdg chain A, CATH 3.30.410.10): activator, electrostatic stabiliser, hydrogen bond donor
- Asn750 (Asn732 in PDB 1kdg chain A, CATH 3.50.50.60): activator, electrostatic stabiliser, enhance reactivity

Mechanism proposal 1 (rating 3 of 3): The generally agreed on mechanism for this reaction is that of the hydride transfer: His 689 acts as a general base by deprotonating the C1 hydroxyl group of the cellobiose substrate, causing hydride transfer from C1 of the substrate to FAD. Asn 732, by hydrogen bonding to O1 of the substrate, facilitates proton transfer to His 689. Tyr 609 hydrogen bonds to a water molecule, increasing the water's affinity for protons, and causing it to deprotonate His 689. This now leaves a reduced FAD (FADH2), the second proton most likely coming from a water molecule. The mechanism for the oxidation of FADH2 is speculated to be as follows: An internal electron transfer takes place, passing one electron from the flavin centre to the haem, reducing the haem group, and forming a flavin semiquinone. The reduced haem is oxidised by either Fe3+ (to form Fe2+) or superoxide O2- radical (to form hydrogen peroxide.) The semiquinone reacts with O2 to form the O2- radical, and returns to its initial oxidised state. Ferrous iron can then be oxidised by hydrogen peroxide to re-form Fe3+, and also OH- and an OH radical.
Step 1. His689 acts as a general base and deprotonates the 1-hydroxyl group of the reactant. Simultaneously, a hydride is transferred from C1 to a nitrogen atom of the 6-hydroxy FAD in a nucleophilic addition reaction, forming the product and FADH-. Asn732 promotes deprotonation of the hydroxyl group by forming a hydrogen bond to it.
Step 2. Tyr609 interacts with the water molecule near the protonated His689, promoting deprotonation and restoring His689 to its neutral state. Following this step FADH2 is oxidised back to FAD using a haem and oxygen.
Chemical components: bimolecular nucleophilic addition, overall product formed, native state of enzyme regenerated, hydride transfer, overall reactant used, proton transfer
References: Mechanism of the Reductive Half-reaction in Cellobiose Dehydrogenase (PMID:12493734); Crystal structure of the flavoprotein domain of the extracellular flavocytochrome cellobiose dehydrogenase. (PMID:11786022)

Mechanism proposal 2 (rating 1 of 3): A radical mechanism is compatible with structure of the active site, although radical species have not been detected spectroscopically. The first step involves the transfer of one electron from the 1-hydroxyl oxygen of the substrate to N5 of FAD, along with the abstraction of the hydroxyl proton by His689. The second step involves the transfer of the 1H as a radical to flavin radical intermediate.
Step 1. An electron from the substrate hydroxyl oxygen may be transferred to the flavin C4a or N5. The hydroxyl proton is abstracted by His689, forming a flavin radical and a substrate radical.
Step 2. A hydrogen radical is transferred from the substrate radical to the flavin radical, forming the product and FADH2.
Step 3. Tyr609 promotes the deprotonation of His689 by a water molecule. FADH2 is oxidised back to FAD by a haem group and oxygen.
Chemical components: overall product formed, native state of enzyme regenerated, electron transfer, radical formation, overall reactant used, bimolecular homolytic elimination, proton transfer, radical termination
References: Mechanism of the Reductive Half-reaction in Cellobiose Dehydrogenase (PMID:12493734)
